Tpr (MGI:MGI:1922066)
GO-CAM causal activity model. Organism: Mus musculus.

Other statements:
- Tpr (located in nuclear envelope) [direct assay: PMID 12424524]